An enzyme

This enzyme is Deleted entry.
EC 3.4.21.16
Class: Hydrolases > Acting on peptide bonds (peptidases) > Serine endopeptidases

Comment
- Deleted entry: Alternaria serine proteinase

History
- EC 3.4.21.16 created 1972, deleted 1992
